Biosynthesis of various antibiotics in Corynebacterium striatum
Subsystem of iCstr1116FB23 (BioModels MODEL2304270004), a genome-scale metabolic model of Corynebacterium striatum. It holds 1 reaction and 1 gene.

1. Serine O-acetyltransferase (SERAT), EC 2.3.1.30
   Acetyl-CoA + L-Serine ⇌ O-Acetyl-L-serine + CoA  (default)
   Genes: I6I73_09895